Pathway figure: Contribution of mGluR1 to synapse elimination during cerebellar development
Paper: Type-1 metabotropic glutamate receptor in cerebellar Purkinje cells: a key molecule responsible for long-term depression, endocannabinoid signalling and synapse elimination. Masanobu Kano, et al. Philos Trans R Soc Lond B Biol Sci. 2008 Jun 27;363(1500):2173-2186. PMC2610189, F3
Candidate Homo sapiens genes, from OCR of the figure and alias matching: GRIN2C, GRIN2D, PLCB4, GRIN3A, GRIN1, GRIN2B, GRIN3B, GRIN2A

Caption: Contribution of mGluR1 to synapse elimination during cerebellar development. Elimination of redundant climbing fibre synapses on Purkinje cells consists of two phases, the early phase (until P10) and the late phase (P10–P20) in mice. The mGluR1 signal is required for the late phase. Neural activity along mossy fibre (granule cell) and parallel fibre (Purkinje cell) pathway, which is gated by NMDA receptor at the mossy fibre to granule cell synapses, drives the mGluR1 signalling cascades in Purkinje cells. Subsequently, the downstream signalling cascade involving Gq, PLCβ4 and PKCγ is activated and, through unknown mechanisms, it facilitates the elimination of weaker climbing fibre synapses while leaving stronger climbing fibre synapses intact. AMPAR, α-amino-3-hydroxy-5-methyl-4-isoxazolepropionic acid receptor; NMDAR, N-methyl-D-aspartate receptor.
